Reaction catalysed:
- tRNA(Arg) + L-arginine + ATP = L-arginyl-tRNA(Arg) + AMP + diphosphate
Rhea reactions: tRNA(Arg) + L-arginine + ATP = L-arginyl-tRNA(Arg) + AMP + diphosphate (RHEA:20301)

Swiss-Prot proteins (743 in 733 organisms):
- Acanthamoeba polyphaga mimivirus (APMV): RARS (Q5UQ59)
- Acetivibrio thermocellus (strain ATCC 27405 / DSM 1237 / JCM 9322 / NBRC 103400 / NCIMB 10682 / NRRL B-4536 / VPI 7372) (Clostridium thermocellum): argS (A3DGS4)
- Acidithiobacillus ferrooxidans (strain ATCC 23270 / DSM 14882 / CIP 104768 / NCIMB 8455) (Ferrobacillus ferrooxidans (strain ATCC 23270)): argS (B7J3R6)
- Acidithiobacillus ferrooxidans (strain ATCC 53993 / BNL-5-31) (Leptospirillum ferrooxidans (ATCC 53993)): argS (B5EL87)
- Acidovorax ebreus (strain TPSY) (Diaphorobacter sp. (strain TPSY)): argS (B9MBD2)
- Acinetobacter baumannii (strain AB0057): argS (B7I1U9)
- Acinetobacter baumannii (strain AB307-0294): argS (B7H2A9)
- Acinetobacter baumannii (strain ACICU): argS (B2I0Y7)
- Acinetobacter baumannii (strain AYE): argS (B0VBN5)
- Acinetobacter baumannii (strain SDF): argS (B0VNJ1)
- Acinetobacter baylyi (strain ATCC 33305 / BD413 / ADP1): argS (Q6FFM0)
- Actinobacillus succinogenes (strain ATCC 55618 / DSM 22257 / CCUG 43843 / 130Z): argS (A6VNB3)
- Aeropyrum pernix (strain ATCC 700893 / DSM 11879 / JCM 9820 / NBRC 100138 / K1): argS (Q9YB39)
- Agathobacter rectalis (strain ATCC 33656 / DSM 3377 / JCM 17463 / KCTC 5835 / VPI 0990) (Eubacterium rectale): argS (C4ZD15)
- Agrobacterium fabrum (strain C58 / ATCC 33970) (Agrobacterium tumefaciens (strain C58)): argS (Q8UEP4)
- Albidiferax ferrireducens (strain ATCC BAA-621 / DSM 15236 / T118) (Rhodoferax ferrireducens): argS (Q220N0)
- Alcanivorax borkumensis (strain ATCC 700651 / DSM 11573 / NCIMB 13689 / SK2): argS (Q0VMA8)
- Aliarcobacter butzleri (strain RM4018) (Arcobacter butzleri): argS (A8EWM0)
- Aliivibrio fischeri (strain ATCC 700601 / ES114) (Vibrio fischeri): argS (Q5E6L2)
- Aliivibrio fischeri (strain MJ11) (Vibrio fischeri): argS (B5FC42)
- Aliivibrio salmonicida (strain LFI1238) (Vibrio salmonicida (strain LFI1238)): argS (B6EI57)
- Alkaliphilus metalliredigens (strain QYMF): argS (A6TNX2)
- Alkaliphilus oremlandii (strain OhILAs) (Clostridium oremlandii (strain OhILAs)): argS (A8MKD9)
- Alteromonas mediterranea (strain DSM 17117 / CIP 110805 / LMG 28347 / Deep ecotype): argS (B4RU34)
- Amoebophilus asiaticus (strain 5a2): argS (B3ERZ8)
- Anaeromyxobacter dehalogenans (strain 2CP-C): argS (Q2II14)
- Anaeromyxobacter dehalogenans (strain ATCC BAA-258 / DSM 21875 / 2CP-1): argS (B8JBE2)
- Anaeromyxobacter sp. (strain Fw109-5): argS (A7HCP4)
- Anaeromyxobacter sp. (strain K): argS (B4UEJ9)
- Anaplasma marginale (strain St. Maries): argS (Q5PAM4)
- Anaplasma phagocytophilum (strain HZ): argS (Q2GK20)
- Anoxybacillus flavithermus (strain DSM 21510 / WK1): argS (B7GMJ3)
- Aquifex aeolicus (strain VF5): argS (O67068)
- Arabidopsis thaliana (Mouse-ear cress): At1g66530 (Q9C713), EMB1027 (O23247)
- Archaeoglobus fulgidus (strain ATCC 49558 / DSM 4304 / JCM 9628 / NBRC 100126 / VC-16): argS (O29368)
- Aromatoleum aromaticum (strain DSM 19018 / LMG 30748 / EbN1) (Azoarcus sp. (strain EbN1)): argS (Q5P3E7)
- Azoarcus olearius: argS (A1K2E2)
- Azorhizobium caulinodans (strain ATCC 43989 / DSM 5975 / JCM 20966 / LMG 6465 / NBRC 14845 / NCIMB 13405 / ORS 571): argS (A8I9L7)
- Azotobacter vinelandii (strain DJ / ATCC BAA-1303): argS (C1DHR7)
- Bacillus anthracis: argS1 (Q81JT7), argS2 (Q81R81)
- Bacillus cereus (strain ATCC 10987 / NRS 248): argS (Q72X85)
- Bacillus cereus (strain ATCC 14579 / DSM 31 / CCUG 7414 / JCM 2152 / NBRC 15305 / NCIMB 9373 / NCTC 2599 / NRRL B-3711): argS (Q814Q8)
- Bacillus cereus (strain ZK / E33L): argS1 (Q63C01), argS2 (Q630N6)
- Bacillus licheniformis (strain ATCC 14580 / DSM 13 / JCM 2505 / CCUG 7422 / NBRC 12200 / NCIMB 9375 / NCTC 10341 / NRRL NRS-1264 / Gibson 46): argS (Q65DS9)
- Bacillus pumilus (strain SAFR-032): argS (A8FIG8)
- Bacillus subtilis (strain 168): argS (P46906)
- Bacillus thuringiensis subsp. konkukian (strain 97-27): argS1 (Q6HJF5), argS2 (Q6HAS1)
- Bacillus velezensis (strain DSM 23117 / BGSC 10A6 / LMG 26770 / FZB42) (Bacillus amyloliquefaciens subsp. plantarum): argS (A7Z9V1)
- Bacteroides fragilis (strain ATCC 25285 / DSM 2151 / CCUG 4856 / JCM 11019 / LMG 10263 / NCTC 9343 / Onslow / VPI 2553 / EN-2): argS (Q5L7Q8)
- Bacteroides fragilis (strain YCH46): argS (Q64MX8)
- Bacteroides thetaiotaomicron (strain ATCC 29148 / DSM 2079 / JCM 5827 / CCUG 10774 / NCTC 10582 / VPI-5482 / E50): argS (Q8A3X5)
- Bartonella bacilliformis (strain ATCC 35685 / KC583 / Herrer 020/F12,63): argS (A1USU3)
- Bartonella henselae (strain ATCC 49882 / DSM 28221 / CCUG 30454 / Houston 1) (Rochalimaea henselae): argS (Q6G316)
- Bartonella quintana (strain Toulouse) (Rochalimaea quintana): argS (Q6FZH0)
- Bartonella tribocorum (strain DSM 28219 / CCUG 45778 / CIP 105476 / IBS 506): argS (A9IVK4)
- Baumannia cicadellinicola subsp. Homalodisca coagulata: argS (Q1LTI8)
- Bdellovibrio bacteriovorus (strain ATCC 15356 / DSM 50701 / NCIMB 9529 / HD100): argS (Q6MLI2)
- Beijerinckia indica subsp. indica (strain ATCC 9039 / DSM 1715 / NCIMB 8712): argS (B2IJG9)
- Bifidobacterium adolescentis (strain ATCC 15703 / DSM 20083 / NCTC 11814 / E194a): argS (A1A3B6)
- Bifidobacterium animalis subsp. lactis (strain AD011): argS (B8DWR0)
- Bifidobacterium longum (strain DJO10A): argS (B3DPJ1)
- Bifidobacterium longum (strain NCC 2705): argS (Q8G4V2)
- Bifidobacterium longum subsp. infantis (strain ATCC 15697 / DSM 20088 / JCM 1222 / NCTC 11817 / S12): argS (B7GNM0)
- Blochmanniella floridana: argS (Q7VQX7)
- Blochmanniella pennsylvanica (strain BPEN): argS (Q492L0)
- Bordetella avium (strain 197N): argS (Q2KTN9)
- Bordetella bronchiseptica (strain ATCC BAA-588 / NCTC 13252 / RB50) (Alcaligenes bronchisepticus): argS (Q7WDQ0)
- Bordetella parapertussis (strain 12822 / ATCC BAA-587 / NCTC 13253): argS (Q7W2Q2)
- Bordetella pertussis (strain Tohama I / ATCC BAA-589 / NCTC 13251): argS (Q7W0K0)
- Bordetella petrii (strain ATCC BAA-461 / DSM 12804 / CCUG 43448 / CIP 107267 / Se-1111R): argS (A9HVX4)
- Borrelia duttonii (strain Ly): argS (B5RME6)
- Borrelia garinii subsp. bavariensis (strain ATCC BAA-2496 / DSM 23469 / PBi) (Borreliella bavariensis): argS (Q660S8)
- Borrelia hermsii (strain HS1 / DAH): argS (B2S0U2)
- Borrelia recurrentis (strain A1): argS (B5RPU2)
- Borrelia turicatae (strain 91E135): argS (A1R025)
- Borreliella afzelii (strain PKo) (Borrelia afzelii): argS (Q0SMR4)
- Borreliella burgdorferi (strain ATCC 35210 / DSM 4680 / CIP 102532 / B31) (Borrelia burgdorferi): argS (O51540)
- Bos taurus (Bovine): RARS1 (A7YW98), RARS2 (Q0P5H7)
- Brachyspira hyodysenteriae (strain ATCC 49526 / WA1): argS (C0R2B0)
- Bradyrhizobium sp. (strain BTAi1 / ATCC BAA-1182): argS (A5EJW7)
- Bradyrhizobium sp. (strain ORS 278): argS (A4YV78)
- Brucella abortus (strain 2308): argS (Q2YNJ9)
- Brucella abortus (strain S19): argS (B2S5B0)
- Brucella abortus biovar 1 (strain 9-941): argS (Q57DN0)
- Brucella anthropi (strain ATCC 49188 / DSM 6882 / CCUG 24695 / JCM 21032 / LMG 3331 / NBRC 15819 / NCTC 12168 / Alc 37) (Ochrobactrum anthropi): argS (A6X1G1)
- Brucella canis (strain ATCC 23365 / NCTC 10854 / RM-666): argS (A9MAQ0)
- Brucella melitensis biotype 1 (strain ATCC 23456 / CCUG 17765 / NCTC 10094 / 16M): argS (Q8YGR9)
- Brucella melitensis biotype 2 (strain ATCC 23457): argS (C0RIL0)
- Brucella ovis (strain ATCC 25840 / 63/290 / NCTC 10512): argS (A5VQ54)
- Brucella suis (strain ATCC 23445 / NCTC 10510): argS (B0CLK2)
- Brucella suis biovar 1 (strain 1330): argS (Q8G146)
- Buchnera aphidicola subsp. Acyrthosiphon pisum (strain 5A): argS (B8D940)
- Buchnera aphidicola subsp. Acyrthosiphon pisum (strain APS) (Acyrthosiphon pisum symbiotic bacterium): argS (Q44683)
- Buchnera aphidicola subsp. Acyrthosiphon pisum (strain Tuc7): argS (B8D7E4)
- Buchnera aphidicola subsp. Baizongia pistaciae (strain Bp): argS (P59483)
- Buchnera aphidicola subsp. Cinara cedri (strain Cc): argS (Q057S1)
- Buchnera aphidicola subsp. Schizaphis graminum (strain Sg): argS (Q08888)
- Burkholderia ambifaria (strain ATCC BAA-244 / DSM 16087 / CCUG 44356 / LMG 19182 / AMMD) (Burkholderia cepacia (strain AMMD)): argS (Q0BBE9)
- Burkholderia ambifaria (strain MC40-6): argS (B1YNQ7)
- Burkholderia cenocepacia (strain ATCC BAA-245 / DSM 16553 / LMG 16656 / NCTC 13227 / J2315 / CF5610) (Burkholderia cepacia (strain J2315)): argS (B4E9M9)
- Burkholderia cenocepacia (strain HI2424): argS (A0KAZ0)
- Burkholderia lata (strain ATCC 17760 / DSM 23089 / LMG 22485 / NCIMB 9086 / R18194 / 383): argS (Q39CG0)
- Burkholderia mallei (strain ATCC 23344): argS (Q62MY7)
- Burkholderia mallei (strain NCTC 10229): argS (A2S7P3)
- Burkholderia mallei (strain NCTC 10247): argS (A3MNI3)
- Burkholderia mallei (strain SAVP1): argS (A1V839)
- Burkholderia multivorans (strain ATCC 17616 / 249): argS (A9AE58)
- Burkholderia orbicola (strain AU 1054): argS (Q1BT49)
- Burkholderia orbicola (strain MC0-3): argS (B1JZC6)
- Burkholderia pseudomallei (strain 1106a): argS (A3NQU2)
- Burkholderia pseudomallei (strain 1710b): argS (Q3JWP7)
- Burkholderia pseudomallei (strain 668): argS (A3N542)
- Burkholderia pseudomallei (strain K96243): argS (Q63Y06)
- Burkholderia thailandensis (strain ATCC 700388 / DSM 13276 / CCUG 48851 / CIP 106301 / E264): argS (Q2T1N6)
- Burkholderia vietnamiensis (strain G4 / LMG 22486) (Burkholderia cepacia (strain R1808)): argS (A4JIA2)
- Caenorhabditis elegans: rars-1 (Q19825)
- Caldanaerobacter subterraneus subsp. tengcongensis (strain DSM 15242 / JCM 11007 / NBRC 100824 / MB4) (Thermoanaerobacter tengcongensis): argS (Q8R786)
- Campylobacter concisus (strain 13826): argS (A7ZF21)
- Campylobacter curvus (strain 525.92): argS (A7GWS5)
- Campylobacter fetus subsp. fetus (strain 82-40): argS (A0RQU0)
- Campylobacter jejuni (strain RM1221): argS (Q5HTT9)
- Campylobacter jejuni subsp. doylei (strain ATCC BAA-1458 / RM4099 / 269.97): argS (A7H2J9)
- Campylobacter jejuni subsp. jejuni serotype O:2 (strain ATCC 700819 / NCTC 11168): argS (Q9PNC0)
- Campylobacter jejuni subsp. jejuni serotype O:23/36 (strain 81-176): argS (A1W0F9)
- Campylobacter jejuni subsp. jejuni serotype O:6 (strain 81116 / NCTC 11828): argS (A8FMN1)
- Campylobacter lari (strain RM2100 / D67 / ATCC BAA-1060): argS (B9KCX0)
- Carboxydothermus hydrogenoformans (strain ATCC BAA-161 / DSM 6008 / Z-2901): argS (Q3AFT8)
- Caulobacter sp. (strain K31): argS (B0T019)
- Caulobacter vibrioides (strain ATCC 19089 / CIP 103742 / CB 15) (Caulobacter crescentus): argS (Q9A347)
- Caulobacter vibrioides (strain NA1000 / CB15N) (Caulobacter crescentus): argS (B8H4W0)
- Cellvibrio japonicus (strain Ueda107) (Pseudomonas fluorescens subsp. cellulosa): argS (B3PKE3)
- Cereibacter sphaeroides (strain ATCC 17023 / DSM 158 / JCM 6121 / CCUG 31486 / LMG 2827 / NBRC 12203 / NCIMB 8253 / ATH 2.4.1.) (Rhodobacter sphaeroides): argS (Q3J281)
- Cereibacter sphaeroides (strain ATCC 17025 / ATH 2.4.3) (Rhodobacter sphaeroides): argS (A4WQZ1)
- Cereibacter sphaeroides (strain ATCC 17029 / ATH 2.4.9) (Rhodobacter sphaeroides): argS (A3PK32)
- Cereibacter sphaeroides (strain KD131 / KCTC 12085) (Rhodobacter sphaeroides): argS (B9KSX6)
- Chelativorans sp. (strain BNC1): argS (Q11HB8)
- Chlamydia abortus (strain DSM 27085 / S26/3) (Chlamydophila abortus): argS (Q5L6U4)
- Chlamydia caviae (strain ATCC VR-813 / DSM 19441 / 03DC25 / GPIC) (Chlamydophila caviae): argS (Q824H4)
- Chlamydia felis (strain Fe/C-56) (Chlamydophila felis): argS (Q253D1)
- Chlamydia muridarum (strain MoPn / Nigg): argS (Q9PJT8)
- Chlamydia pneumoniae (Chlamydophila pneumoniae): argS (Q9Z7Y3)
- Chlamydia trachomatis serovar A (strain ATCC VR-571B / DSM 19440 / HAR-13): argS (Q3KLP4)
- Chlamydia trachomatis serovar D (strain ATCC VR-885 / DSM 19411 / UW-3/Cx): argS (O84460)
- Chlorobaculum parvum (strain DSM 263 / NCIMB 8327) (Chlorobium vibrioforme subsp. thiosulfatophilum): argS (B3QLU7)
- Chlorobaculum tepidum (strain ATCC 49652 / DSM 12025 / NBRC 103806 / TLS) (Chlorobium tepidum): argS (Q8KGF3)
- Chlorobium chlorochromatii (strain CaD3): argS (Q3ANY2)
- Chlorobium limicola (strain DSM 245 / NBRC 103803 / 6330): argS (B3EIJ1)
- Chlorobium luteolum (strain DSM 273 / BCRC 81028 / 2530) (Pelodictyon luteolum): argS (Q3B147)
- Chlorobium phaeobacteroides (strain BS1): argS (B3EQ83)
- Chlorobium phaeobacteroides (strain DSM 266 / SMG 266 / 2430): argS (A1BJV9)
- Chlorobium phaeovibrioides (strain DSM 265 / 1930) (Prosthecochloris vibrioformis (strain DSM 265)): argS (A4SGY3)
- Chloroflexus aggregans (strain MD-66 / DSM 9485): argS (B8G4J9)
- Chloroflexus aurantiacus (strain ATCC 29364 / DSM 637 / Y-400-fl): argS (B9LGY2)
- Chloroflexus aurantiacus (strain ATCC 29366 / DSM 635 / J-10-fl): argS (A9WEH7)
- Chromobacterium violaceum (strain ATCC 12472 / DSM 30191 / JCM 1249 / CCUG 213 / NBRC 12614 / NCIMB 9131 / NCTC 9757 / MK): argS (Q7NWM1)
- Chromohalobacter israelensis (strain ATCC BAA-138 / DSM 3043 / CIP 106854 / NCIMB 13768 / 1H11) (Chromohalobacter salexigens): argS (Q1QZZ4)
- Citrifermentans bemidjiense (strain ATCC BAA-1014 / DSM 16622 / JCM 12645 / Bem) (Geobacter bemidjiensis): argS (B5EEF0)
- Citrobacter koseri (strain ATCC BAA-895 / CDC 4225-83 / SGSC4696): argS (A8AFG5)
- Clavibacter sepedonicus (Clavibacter michiganensis subsp. sepedonicus): argS (B0RAP7)
- Clostridioides difficile (strain 630) (Peptoclostridium difficile): argS (Q189Q7)
- Clostridium acetobutylicum (strain ATCC 824 / DSM 792 / JCM 1419 / IAM 19013 / LMG 5710 / NBRC 13948 / NRRL B-527 / VKM B-1787 / 2291 / W): argS (Q97K78)
- Clostridium beijerinckii (strain ATCC 51743 / NCIMB 8052) (Clostridium acetobutylicum): argS (A6LS73)
- Clostridium botulinum (strain 657 / Type Ba4): argS (C3KSZ0)
- Clostridium botulinum (strain ATCC 19397 / Type A): argS (A7FSW7)
- Clostridium botulinum (strain Alaska E43 / Type E3): argS (B2UW74)
- Clostridium botulinum (strain Hall / ATCC 3502 / NCTC 13319 / Type A): argS (A5I0R5)
- Clostridium botulinum (strain Kyoto / Type A2): argS (C1FK28)
- Clostridium botulinum (strain Langeland / NCTC 10281 / Type F): argS (A7GCB9)
- Clostridium botulinum (strain Loch Maree / Type A3): argS (B1KYT1)
- Clostridium botulinum (strain Okra / Type B1): argS (B1IIE6)
- Clostridium kluyveri (strain ATCC 8527 / DSM 555 / NBRC 12016 / NCIMB 10680 / K1): argS (A5N8F9)
- Clostridium kluyveri (strain NBRC 12016): argS (B9E1W5)
- Clostridium perfringens (strain 13 / Type A): argS (Q8XJU2)
- Clostridium tetani (strain Massachusetts / E88): argS (Q896N5)
- Colwellia psychrerythraea (strain 34H / ATCC BAA-681) (Vibrio psychroerythus): argS (Q487B1)
- Corynebacterium aurimucosum (strain ATCC 700975 / DSM 44827 / CIP 107346 / CN-1) (Corynebacterium nigricans): argS (C3PFN8)
- Corynebacterium diphtheriae (strain ATCC 700971 / NCTC 13129 / Biotype gravis): argS (Q6NHU6)
- Corynebacterium efficiens (strain DSM 44549 / YS-314 / AJ 12310 / JCM 11189 / NBRC 100395): argS (Q8FQ57)
- Corynebacterium glutamicum (strain ATCC 13032 / DSM 20300 / JCM 1318 / BCRC 11384 / CCUG 27702 / LMG 3730 / NBRC 12168 / NCIMB 10025 / NRRL B-2784 / 534): argS (P35868)
- Corynebacterium glutamicum (strain R): argS (A4QDE1)
- Corynebacterium jeikeium (strain K411): argS (Q4JUI1)
- Coxiella burnetii (strain CbuG_Q212) (Coxiella burnetii (strain Q212)): argS (B6J3D4)
- Coxiella burnetii (strain CbuK_Q154) (Coxiella burnetii (strain Q154)): argS (B6J667)
- Coxiella burnetii (strain Dugway 5J108-111): argS (A9KH27)
- Coxiella burnetii (strain RSA 331 / Henzerling II): argS (A9N9G2)
- Coxiella burnetii (strain RSA 493 / Nine Mile phase I): argS (Q83A98)
- Cricetulus griseus (Chinese hamster) (Cricetulus barabensis griseus): RARS1 (P37880)
- Crocosphaera subtropica (strain ATCC 51142 / BH68) (Cyanothece sp. (strain ATCC 51142)): argS (B1X0N5)
- Cronobacter sakazakii (strain ATCC BAA-894) (Enterobacter sakazakii): argS (A7MEC0)
- Cupriavidus metallidurans (strain ATCC 43123 / DSM 2839 / NBRC 102507 / CH34) (Ralstonia metallidurans): argS (Q1LS94)
- Cupriavidus necator (strain ATCC 17699 / DSM 428 / KCTC 22496 / NCIMB 10442 / H16 / Stanier 337) (Ralstonia eutropha): argS (Q0KFB0)
- Cupriavidus pinatubonensis (strain JMP 134 / LMG 1197) (Cupriavidus necator (strain JMP 134)): argS (Q477C4)
- Cupriavidus taiwanensis (strain DSM 17343 / BCRC 17206 / CCUG 44338 / CIP 107171 / LMG 19424 / R1) (Ralstonia taiwanensis (strain LMG 19424)): argS (B2AG76)
- Cutibacterium acnes (strain DSM 16379 / KPA171202) (Propionibacterium acnes): argS (Q6A5X8)
- Cyanothece sp. (strain PCC 7425 / ATCC 29141): argS (B8HSK8)
- Dechloromonas aromatica (strain RCB): argS (Q478Y7)
- Dehalococcoides mccartyi (strain ATCC BAA-2100 / JCM 16839 / KCTC 5957 / BAV1): argS (A5FQ65)
- Dehalococcoides mccartyi (strain ATCC BAA-2266 / KCTC 15142 / 195) (Dehalococcoides ethenogenes (strain 195)): argS (Q3Z717)
- Dehalococcoides mccartyi (strain CBDB1): argS (Q3ZYF0)
- Deinococcus radiodurans (strain ATCC 13939 / DSM 20539 / JCM 16871 / CCUG 27074 / LMG 4051 / NBRC 15346 / NCIMB 9279 / VKM B-1422 / R1): argS (Q9RRC4)
- Delftia acidovorans (strain DSM 14801 / SPH-1): argS (A9BRF4)
- Desulfatibacillum aliphaticivorans: argS (B8FCL2)
- Desulfitobacterium hafniense (strain DSM 10664 / DCB-2): argS (B8FZ89)
- Desulfitobacterium hafniense (strain Y51): argS (Q24MK7)
- Desulforamulus reducens (strain ATCC BAA-1160 / DSM 100696 / MI-1) (Desulfotomaculum reducens): argS (A4J9D2)
- Desulforapulum autotrophicum (strain ATCC 43914 / DSM 3382 / VKM B-1955 / HRM2) (Desulfobacterium autotrophicum): argS (C0QKZ8)
- Desulforudis audaxviator (strain MP104C): argS (B1I6Q5)
- Desulfosudis oleivorans (strain DSM 6200 / JCM 39069 / Hxd3) (Desulfococcus oleovorans): argS (A9A099)
- Desulfotalea psychrophila (strain LSv54 / DSM 12343): argS (Q6AJJ9)
- Desulfovibrio desulfuricans (strain ATCC 27774 / DSM 6949 / MB): argS (B8IYS4)
- Dichelobacter nodosus (strain VCS1703A): argS (A5EXU4)
- Dictyostelium discoideum (Social amoeba): argS1 (Q558Z0)
- Drosophila melanogaster (Fruit fly): ArgRS (Q9VXN4)
- Ectopseudomonas mendocina (strain ymp) (Pseudomonas mendocina): argS (A4XPN9)
- Edwardsiella ictaluri (strain 93-146): argS (C5B832)
- Ehrlichia canis (strain Jake): argS (Q3YRX1)
- Ehrlichia chaffeensis (strain ATCC CRL-10679 / Arkansas): argS (Q2GGT3)
- Ehrlichia ruminantium (strain Gardel): argS (Q5FH87)
- Ehrlichia ruminantium (strain Welgevonden): argS (Q5HB39)
- Ehrlichia sennetsu (strain ATCC VR-367 / Miyayama) (Neorickettsia sennetsu): argS (Q2GEZ6)
- Elusimicrobium minutum (strain Pei191): argS (B2KD56)
- Encephalitozoon cuniculi (strain GB-M1) (Microsporidian parasite): ECU08_0550 (Q8SRD8)
- Enterobacter sp. (strain 638): argS (A4WBN1)
- Enterococcus faecalis (strain ATCC 700802 / V583): argS (Q831N1)
- Erwinia tasmaniensis (strain DSM 17950 / CFBP 7177 / CIP 109463 / NCPPB 4357 / Et1/99): argS (B2VJB6)
- Escherichia coli (strain 55989 / EAEC): argS (B7L7S9)
- Escherichia coli (strain ATCC 8739 / DSM 1576 / NBRC 3972 / NCIMB 8545 / WDCM 00012 / Crooks): argS (B1J0L2)
- Escherichia coli (strain K12 / DH10B): argS (B1XHE4)
- Escherichia coli (strain K12 / MC4100 / BW2952): argS (C4ZQG0)
- Escherichia coli (strain K12): argS (P11875)
- Escherichia coli (strain SE11): argS (B6I0S7)
- Escherichia coli (strain SMS-3-5 / SECEC): argS (B1LCZ5)
- Escherichia coli (strain UTI89 / UPEC): argS (Q1RAQ8)
- Escherichia coli O127:H6 (strain E2348/69 / EPEC): argS (B7USQ3)
- Escherichia coli O139:H28 (strain E24377A / ETEC): argS (A7ZN02)
- Escherichia coli O157:H7: argS (Q8XCH2)
- Escherichia coli O157:H7 (strain EC4115 / EHEC): argS (B5YR22)
- Escherichia coli O17:K52:H18 (strain UMN026 / ExPEC): argS (B7NBM7)
- Escherichia coli O1:K1 / APEC: argS (A1AC37)
- Escherichia coli O45:K1 (strain S88 / ExPEC): argS (B7MBT5)
- Escherichia coli O6:H1 (strain CFT073 / ATCC 700928 / UPEC): argS (Q8FGQ0)
- Escherichia coli O6:K15:H31 (strain 536 / UPEC): argS (Q0TGV6)
- Escherichia coli O7:K1 (strain IAI39 / ExPEC): argS (B7NS42)
- Escherichia coli O8 (strain IAI1): argS (B7M2G7)
- Escherichia coli O81 (strain ED1a): argS (B7MW70)
- Escherichia coli O9:H4 (strain HS): argS (A8A178)
- Escherichia fergusonii (strain ATCC 35469 / DSM 13698 / CCUG 18766 / IAM 14443 / JCM 21226 / LMG 7866 / NBRC 102419 / NCTC 12128 / CDC 0568-73): argS (B7LPH0)
- Exiguobacterium artemiae (strain DSM 17290 / CCUG 55495 / CIP 109462 / JCM 13490 / 255-15) (Exiguobacterium sibiricum): argS (B1YFI1)
- Exiguobacterium sp. (strain ATCC BAA-1283 / AT1b): argS (C4L0Z5)
- Flavobacterium johnsoniae (strain ATCC 17061 / DSM 2064 / JCM 8514 / BCRC 14874 / CCUG 350202 / NBRC 14942 / NCIMB 11054 / UW101) (Cytophaga johnsonae): argS (A5FND6)
- Flavobacterium psychrophilum (strain ATCC 49511 / DSM 21280 / CIP 103535 / JIP02/86): argS (A6GZP8)
- Francisella tularensis subsp. holarctica (strain FTNF002-00 / FTA): argS (A7NDV6)
- Francisella tularensis subsp. holarctica (strain LVS): argS (Q2A215)
- Francisella tularensis subsp. holarctica (strain OSU18): argS (Q0BKP4)
- Francisella tularensis subsp. mediasiatica (strain FSC147): argS (B2SDQ4)
- Francisella tularensis subsp. novicida (strain ATCC 15482 / CCUG 33449 / U112): argS (A0Q5D7)
- Francisella tularensis subsp. tularensis (strain FSC 198): argS (Q14IZ0)
- Francisella tularensis subsp. tularensis (strain SCHU S4 / Schu 4): argS (Q5NHI8)
- Francisella tularensis subsp. tularensis (strain WY96-3418): argS (A4IZF4)
- Frankia alni (strain DSM 45986 / CECT 9034 / ACN14a): argS (Q0RD93)
- Frankia casuarinae (strain DSM 45818 / CECT 9043 / HFP020203 / CcI3): argS (Q2J9H6)
- Fusobacterium nucleatum subsp. nucleatum (strain ATCC 25586 / DSM 15643 / BCRC 10681 / CIP 101130 / JCM 8532 / KCTC 2640 / LMG 13131 / VPI 4355): argS (Q8RG14)
- Gallus gallus (Chicken): RARS1 (Q5ZM11)
- Geobacillus kaustophilus (strain HTA426): argS (Q5KUF0)
- Geobacillus sp. (strain WCH70): argS (C5D9R0)
- Geobacillus thermodenitrificans (strain NG80-2): argS (A4ITM9)
- Geobacter metallireducens (strain ATCC 53774 / DSM 7210 / GS-15): argS (Q39VQ6)
- Geobacter sp. (strain M21): argS (C6E805)
- Geobacter sulfurreducens (strain ATCC 51573 / DSM 12127 / PCA): argS (Q74C63)
- Geotalea daltonii (strain DSM 22248 / JCM 15807 / FRC-32) (Geobacter daltonii): argS (B9M2S2)
- Geotalea uraniireducens (strain Rf4) (Geobacter uraniireducens): argS (A5G3W5)
- Gillisella ampelina (strain ATCC BAA-846 / DSM 112012 / S4) (Agrobacterium vitis): argS (B9JXE6)
- Gloeobacter violaceus (strain ATCC 29082 / PCC 7421): argS (Q7NDF6)
- Gloeothece citriformis (strain PCC 7424) (Cyanothece sp. (strain PCC 7424)): argS (B7KCT7)
- Gluconobacter oxydans (strain 621H) (Gluconobacter suboxydans): argS (Q5FQ54)
- Haemophilus ducreyi (strain 35000HP / ATCC 700724): argS (Q7VP38)
- Haemophilus influenzae (strain 86-028NP): argS (Q4QL12)
- Haemophilus influenzae (strain ATCC 51907 / DSM 11121 / KW20 / Rd): argS (P43832)
- Haemophilus influenzae (strain PittEE): argS (A5UCH1)
- Haemophilus influenzae (strain PittGG): argS (A5UJ40)
- Hahella chejuensis (strain KCTC 2396): argS (Q2SMY0)
- Halalkalibacterium halodurans (strain ATCC BAA-125 / DSM 18197 / FERM 7344 / JCM 9153 / C-125) (Bacillus halodurans): argS1 (Q9K6C1), argS2 (Q9KEL8)
- Haloarcula marismortui (strain ATCC 43049 / DSM 3752 / JCM 8966 / VKM B-1809) (Halobacterium marismortui): argS (Q5UXX8)
- Halobacterium salinarum (strain ATCC 700922 / JCM 11081 / NRC-1) (Halobacterium halobium): argS (Q9HHN2)
- Haloquadratum walsbyi (strain DSM 16790 / HBSQ001): argS (Q18FC1)
- Halorhodospira halophila (strain DSM 244 / SL1) (Ectothiorhodospira halophila (strain DSM 244 / SL1)): argS (A1WZR7)
- Halorubrum lacusprofundi (strain ATCC 49239 / DSM 5036 / JCM 8891 / ACAM 34): argS (B9LRF1)
- Halothermothrix orenii (strain H 168 / OCM 544 / DSM 9562): argS (B8CWA9)
- Hamiltonella defensa subsp. Acyrthosiphon pisum (strain 5AT): argS (C4K487)
- Helicobacter acinonychis (strain Sheeba): argS (Q17X54)
- Helicobacter hepaticus (strain ATCC 51449 / 3B1): argS (Q7VI99)
- Helicobacter pylori (strain ATCC 700392 / 26695) (Campylobacter pylori): argS (P56128)
- Helicobacter pylori (strain DSM 105292 / G27): argS (B5ZA86)
- Helicobacter pylori (strain HPAG1): argS (Q1CUI3)
- Helicobacter pylori (strain J99 / ATCC 700824) (Campylobacter pylori J99): argS (Q9ZMB9)
- Helicobacter pylori (strain P12): argS (B6JKP5)
- Helicobacter pylori (strain Shi470): argS (B2USE8)
- Heliobacterium modesticaldum (strain ATCC 51547 / Ice1): argS (B0TI89)
- Herminiimonas arsenicoxydans: argS (A4G1E2)
- Histophilus somni (strain 129Pt) (Haemophilus somnus): argS (Q0I3B0)
- Histophilus somni (strain 2336) (Haemophilus somnus): argS (B0UUF1)
- Homo sapiens (Human): RARS1 (P54136), RARS2 (Q5T160)
- Hydrogenovibrio crunogenus (strain DSM 25203 / XCL-2) (Thiomicrospira crunogena): argS (Q31J79)
- Hyphomonas neptunium (strain ATCC 15444): argS (Q0BYP8)
- Idiomarina loihiensis (strain ATCC BAA-735 / DSM 15497 / L2-TR): argS (Q5QV46)
- Ignicoccus hospitalis (strain KIN4/I / DSM 18386 / JCM 14125): argS (A8AB06)
- Jannaschia sp. (strain CCS1): argS (Q28S88)
- Janthinobacterium sp. (strain Marseille) (Minibacterium massiliensis): argS (A6SU56)
- Kineococcus radiotolerans (strain ATCC BAA-149 / DSM 14245 / SRS30216): argS (A6W7E9)
- Klebsiella pneumoniae subsp. pneumoniae (strain ATCC 700721 / MGH 78578): argS (A6TB43)
- Klebsiella variicola (strain 342) (Klebsiella pneumoniae): argS (B5XPZ2)
- Kocuria rhizophila (strain ATCC 9341 / DSM 348 / NBRC 103217 / DC2201): argS (B2GLW8)
- Korarchaeum cryptofilum (strain OPF8): argS (B1L3E4)
- Lactiplantibacillus plantarum (strain ATCC BAA-793 / NCIMB 8826 / WCFS1) (Lactobacillus plantarum): argS (Q88X53)
- Lactobacillus acidophilus (strain ATCC 700396 / NCK56 / N2 / NCFM): argS (Q5FIQ9)
- Lactobacillus delbrueckii subsp. bulgaricus (strain ATCC 11842 / DSM 20081 / BCRC 10696 / JCM 1002 / NBRC 13953 / NCIMB 11778 / NCTC 12712 / WDCM 00102 / Lb 14): argS (Q1GAN1)
- Lactobacillus delbrueckii subsp. bulgaricus (strain ATCC BAA-365 / Lb-18): argS (Q04B18)
- Lactobacillus johnsonii (strain CNCM I-12250 / La1 / NCC 533): argS (Q74KR5)
- Lactococcus lactis subsp. cremoris (strain MG1363): argS (A2RNI8)
- Lactococcus lactis subsp. cremoris (strain SK11): argS (Q02W95)
- Lactococcus lactis subsp. lactis (strain IL1403) (Streptococcus lactis): argS (Q9CE12)
- Laribacter hongkongensis (strain HLHK9): argS (C1D5W4)
- Latilactobacillus sakei subsp. sakei (strain 23K) (Lactobacillus sakei subsp. sakei): argS (Q38VQ9)
- Lawsonia intracellularis (strain PHE/MN1-00): argS (Q1MRU1)
- Legionella pneumophila (strain Corby): argS (A5IDL4)
- Legionella pneumophila (strain Lens): argS (Q5WV09)
- Legionella pneumophila (strain Paris): argS (Q5X3M1)
- Legionella pneumophila subsp. pneumophila (strain Philadelphia 1 / ATCC 33152 / DSM 7513): argS (Q5ZTX7)
- Leifsonia xyli subsp. xyli (strain CTCB07): argS (Q6AG81)
- Leptospira biflexa serovar Patoc (strain Patoc 1 / ATCC 23582 / Paris): argS (B0SSV1)
- Leptospira biflexa serovar Patoc (strain Patoc 1 / Ames): argS (B0SB29)
- Leptospira borgpetersenii serovar Hardjo-bovis (strain JB197): argS (Q04TG2)
- Leptospira borgpetersenii serovar Hardjo-bovis (strain L550): argS (Q052J1)
- Leptospira interrogans serogroup Icterohaemorrhagiae serovar Lai (strain 56601): argS (Q8F5J3)
- Leptospira interrogans serogroup Icterohaemorrhagiae serovar copenhageni (strain Fiocruz L1-130): argS (Q72QL1)
- Leptothrix cholodnii (strain ATCC 51168 / LMG 8142 / SP-6) (Leptothrix discophora (strain SP-6)): argS (B1XYP5)
- Leuconostoc citreum (strain KM20): argS (B1MZ82)
- Leuconostoc mesenteroides subsp. mesenteroides (strain ATCC 8293 / DSM 20343 / BCRC 11652 / CCM 1803 / JCM 6124 / NCDO 523 / NBRC 100496 / NCIMB 8023 / NCTC 12954 / NRRL B-1118 / 37Y): argS (Q03WV9)
- Levilactobacillus brevis (strain ATCC 367 / BCRC 12310 / CIP 105137 / JCM 1170 / LMG 11437 / NCIMB 947 / NCTC 947) (Lactobacillus brevis): argS (Q03QD4)
- Ligilactobacillus salivarius (strain UCC118) (Lactobacillus salivarius): argS (Q1WU48)
- Limosilactobacillus fermentum (strain NBRC 3956 / LMG 18251) (Lactobacillus fermentum): argS (B2GDD7)
- Limosilactobacillus reuteri (strain DSM 20016) (Lactobacillus reuteri): argS (A5VL03)
- Limosilactobacillus reuteri subsp. reuteri (strain JCM 1112) (Lactobacillus reuteri): argS (B2G8D8)
- Listeria innocua serovar 6a (strain ATCC BAA-680 / CLIP 11262): argS (Q927T2)
- Listeria monocytogenes serotype 4a (strain HCC23): argS (B8DBE8)
- Listeria monocytogenes serotype 4b (strain CLIP80459): argS (C1KYX7)
- Listeria monocytogenes serotype 4b (strain F2365): argS (Q71WL8)
- Listeria monocytogenes serovar 1/2a (strain ATCC BAA-679 / EGD-e): argS (Q8Y493)
- Listeria welshimeri serovar 6b (strain ATCC 35897 / DSM 20650 / CCUG 15529 / CIP 8149 / NCTC 11857 / SLCC 5334 / V8): argS (A0ALP7)
- Magnetococcus marinus (strain ATCC BAA-1437 / JCM 17883 / MC-1): argS (A0L5I2)
- Malacoplasma penetrans (strain HF-2) (Mycoplasma penetrans): argS (Q8EVF2)
- Mannheimia succiniciproducens (strain KCTC 0769BP / MBEL55E): argS (Q65SX3)
- Maricaulis maris (strain MCS10) (Caulobacter maris): argS (Q0AMI8)
- Maridesulfovibrio salexigens (strain ATCC 14822 / DSM 2638 / NCIMB 8403 / VKM B-1763) (Desulfovibrio salexigens): argS (C6BU27)
- Marinobacter nauticus (strain ATCC 700491 / DSM 11845 / VT8) (Marinobacter aquaeolei): argS (A1TYU8)
- Marinomonas sp. (strain MWYL1): argS (A6W2V1)
- Mesomycoplasma hyopneumoniae (strain 232) (Mycoplasma hyopneumoniae): argS (Q602D8)

This is EC 6.1.1.19, arginine--tRNA ligase.
Other names: arginine translase; arginyl-tRNA synthetase
Class: Ligases (EC 6.-.-.-) > Forming carbon-oxygen bonds (EC 6.1.-.-) > Ligases forming aminoacyl-tRNA and related compounds (EC 6.1.1.-) (part 1 of 2)
